Schematic representation of C5b-9-induced lysosomal dysfunction that inactivates autophagy in podocytes
Blockage of the lysosome-dependent autophagic pathway contributes to complement membrane attack complex-induced podocyte injury in idiopathic membranous nephropathy. Wei Jing Liu, et al. Sci Rep. 2017;7:8643. PMC5561110, F12

Schematic representation of C5b-9-induced lysosomal dysfunction that inactivates autophagy in podocytes. The sublytic C5b-9 membrane attack complex assembled via activation the alternative complement pathway increases autophagic induction, and also likely triggers intracellular signaling mediators to induce lysosomal dysfunction caused by lysosomal membrane permeabilization, resulting in the accumulation of autophagosomes and autophagic inactivation, which leads to podocyte injuries.

Candidate Homo sapiens genes, from OCR of the figure and alias matching: C7, C6, C9
